N(6)-acyl-L-lysyl-[protein] + NAD(+) + H2O = 2''-O-acyl-ADP-D-ribose + nicotinamide + L-lysyl-[protein]
Rhea reaction RHEA:54172

Participants:
- N(6)-acyl-L-lysyl-[protein]: GENERIC:13709; reactive part N(6)-acyl-L-lysine residue (CHEBI:137967)
- NAD(+) [NAD(1−)]: CHEBI:57540; formula C21H26N7O14P2, charge -1; SMILES NC(=O)c1ccc[n+]([C@@H]2O[C@H](COP(=O)([O-])OP(=O)([O-])OC[C@H]3O[C@@H](n4cnc5c(N)ncnc54)[C@H](O)[C@@H]3O)[C@@H](O)[C@H]2O)c1
- H2O [water]: CHEBI:15377; formula H2O, charge 0; SMILES O
- 2''-O-acyl-ADP-D-ribose [O-acyl-ADP-D-ribose(2−)]: CHEBI:138087; formula C16H20N5O15P2R, charge -2; SMILES *C(=O)O[C@H]1C(O)O[C@H](COP(=O)([O-])OP(=O)([O-])OC[C@H]2O[C@@H](n3cnc4c(N)ncnc43)[C@H](O)[C@@H]2O)[C@H]1O
- nicotinamide: CHEBI:17154; formula C6H6N2O, charge 0; SMILES NC(=O)c1cccnc1
- L-lysyl-[protein]: GENERIC:9752; reactive part L-lysine residue (CHEBI:29969)
Reaction SMILES (left to right): *N[C@@H](CCCCNC(*)=O)C(*)=O.NC(=O)C1=CC=C[N+]([C@@H]2O[C@H](COP(=O)([O-])OP(=O)([O-])OC[C@H]3O[C@@H](N4C=NC5=C4N=CN=C5N)[C@H](O)[C@@H]3O)[C@@H](O)[C@H]2O)=C1.[H]O[H]>>*C(=O)O[C@H]1C(O)O[C@H](COP(=O)([O-])OP(=O)([O-])OC[C@H]2O[C@@H](N3/C=N\C4=C(N)N=CN=C43)[C@H](O)[C@@H]2O)[C@H]1O.NC(=O)C1=CC=CN=C1.*N[C@@H](CCCC[NH3+])C(*)=O
Status: approved, chemically balanced.
Gene Ontology function: GO:0141218 NAD-dependent protein lysine deacylase activity
General form of 17 reaction(s):
- N(6)-propanoyl-L-lysyl-[protein] + NAD(+) + H2O = 3''-O-propanoyl-ADP-D-ribose + nicotinamide + L-lysyl-[protein] (RHEA:23500)
- N(6)-(2-hydroxyisobutanoyl)-L-lysyl-[protein] + NAD(+) + H2O = 2''-O-(2-hydroxyisobutanoyl)-ADP-D-ribose + nicotinamide + L-lysyl-[protein] (RHEA:24364)
- N(6)-acetyl-L-lysyl-[protein] + NAD(+) + H2O = 2''-O-acetyl-ADP-D-ribose + nicotinamide + L-lysyl-[protein] (RHEA:43636)
- N(6)-glutaryl-L-lysyl-[protein] + NAD(+) + H2O = 2''-O-glutaryl-ADP-D-ribose + nicotinamide + L-lysyl-[protein] (RHEA:47664)
- N(6)-succinyl-L-lysyl-[protein] + NAD(+) + H2O = 2''-O-succinyl-ADP-D-ribose + nicotinamide + L-lysyl-[protein] (RHEA:47668)
- N(6)-malonyl-L-lysyl-[protein] + NAD(+) + H2O = 2''-O-malonyl-ADP-D-ribose + nicotinamide + L-lysyl-[protein] (RHEA:47672)
- N(6)-[(R)-lipoyl]-L-lysyl-[protein] + NAD(+) + H2O = 2''-O-lipoyl-ADP-D-ribose + nicotinamide + L-lysyl-[protein] (RHEA:63640)
- N(6)-(2E)-butenoyl-L-lysyl-[protein] + NAD(+) + H2O = 2''-O-(2E)-but-2-enoyl-ADP-D-ribose + nicotinamide + L-lysyl-[protein] (RHEA:69332)
- N(6)-biotinyl-L-lysyl-[protein] + NAD(+) + H2O = 2''-O-biotinyl-ADP-D-ribose + nicotinamide + L-lysyl-[protein] (RHEA:70479)
- N(6)-hexadecanoyl-L-lysyl-[protein] + NAD(+) + H2O = 2''-O-hexadecanoyl-ADP-D-ribose + nicotinamide + L-lysyl-[protein] (RHEA:70563)
- N(6)-tetradecanoyl-L-lysyl-[protein] + NAD(+) + H2O = 2''-O-tetradecanoyl-ADP-D-ribose + nicotinamide + L-lysyl-[protein] (RHEA:70567)
- N(6)-dodecanoyl-L-lysyl-[protein] + NAD(+) + H2O = 2''-O-dodecanoyl-ADP-D-ribose + nicotinamide + L-lysyl-[protein] (RHEA:70627)
- N(6)-decanoyl-L-lysyl-[protein] + NAD(+) + H2O = 2''-O-decanoyl-ADP-D-ribose + nicotinamide + L-lysyl-[protein] (RHEA:70631)
- N(6)-octanoyl-L-lysyl-[protein] + NAD(+) + H2O = 2''-O-octanoyl-ADP-D-ribose + nicotinamide + L-lysyl-[protein] (RHEA:70635)
- N(6)-hexanoyl-L-lysyl-[protein] + NAD(+) + H2O = 2''-O-hexanoyl-ADP-D-ribose + nicotinamide + L-lysyl-[protein] (RHEA:70639)
- N(6)-benzoyl-L-lysyl-[protein] + NAD(+) + H2O = 2''-O-benzoyl-ADP-D-ribose + nicotinamide + L-lysyl-[protein] (RHEA:83535)
- N(6)-methacrylyl-L-lysyl-[protein] + NAD(+) + H2O = 2''-O-methacrylyl-ADP-D-ribose + nicotinamide + L-lysyl-[protein] (RHEA:85159)

Enzymes curated in Swiss-Prot (1 proteins, 1 organisms):
- Plasmodium falciparum (isolate 3D7): Sir2A, NAD-dependent protein deacylase Sir2A (Q8IE47; physiological direction left-to-right; experimental; PMID:21992006, PMID:22006844)

Literature: PMID:32518153, PMID:21992006
